Organism: Homo sapiens

Regulation collected from pathway and interaction resources:
Signalling regulators without a cited paper, each activates [this gene product]: TNFSF11 [KEGG]
CTCF (Transcriptional repressor CTCF) regulates transcription of [this gene product] [HOCOMOCO, JASPAR, PAZAR, DoRothEA confidence C; PMID 21795385]
SMARCA4 (SWI/SNF-related matrix-associated actin-dependent regulator of chromatin subfamily A member 4) regulates transcription of [this gene product] [PAZAR; PMID 19505939]

Intercellular roles and location: cell surface, extracellular, plasma membrane, plasma membrane transmembrane, receptor, transmembrane

Target: TAS1R1
Identifier: Q7RTX1
Protein name: Taste receptor type 1 member 1